cysteinyl-leukotriene
Mus musculus, Comparative Toxicogenomics Database, MeSH C112381

Cysteinyl-leukotriene results in increased expression of protein:
- Mapk1, Mapk3 (PMID 19837106)
